Pathway figure: Working model of BaCa antibody
Paper: A Single Agent Dual Specificity Targeting of FOLR1 and DR5 as an Effective Strategy for Ovarian Cancer. Gururaj Shivange, et al. Cancer Cell. 2018 Aug 13;34(2):331-345.e11. PMC6404966, F7

Caption: (A) Healthy tissues are generally non-responsive to agonist DR5 therapy because they express no or very low level of FOLR1, thus DR5 oligomerization and activation is very minimal.(B) In heterogeneous FOLR1 expressing OvCa cells in vitro, FOLR1 acts as an anchoring ligand to recruit BaCa antibody close to DR5 antigen at cell surface in an avidity-optimized manner. This induces a high level of DR5 clustering and activation of apoptotic pathway in both “cis” and “trans” manner selectively in FOLR1+ OvCa cells.(C) In-vivo, tumor associated leukocytes (TAL) express inhibitory FcγRIIB receptor, which is required for the activity of DR5 agonist antibodies. Once engaged via FcγRIIB, the BaCa antibody additionally crosslinks the initial ternary complex (FcγRIIB-BaCa-DR5) via FOLR1 anchor into a high affinity stable quaternary complex (FOLR1-FcγRIIB-BaCa-DR5), which not only retains the antibody in the tumor tissue but also induces a highly superior TRAIL-R2 activation.
